2-iodoacetate (cpd27293) in ModelSEED biochemistry

formula C2H2IO2, charge -1, mass 186.0; SMILES O=C([O-])CI; InChIKey JDNTWHVOXJZDSN-UHFFFAOYSA-M

Synonyms: Iodoacetic acid; iodoacetate; monoiodoacetate

MetaCyc IODOACETATE

Formed in:
- 2-iodoacetate [inside] <=> 2-iodoacetate [outside] (rxn39230)